AZR1 (SGD:S000003456)
Organism: Saccharomyces cerevisiae S288C
Type: Gene Ontology causal activity model

Annotated activities:
- AZR1 has azole transmembrane transporter activity [PMID 11113970]
- AZR1 acts in azole transmembrane transport [PMID 11113970]
Other statements:
- AZR1 (located in cell periphery) [PMID 26928762]
- AZR1 (located in plasma membrane) [PMID 11113970]